Relations of Homo sapiens SMN1 in Comparative Toxicogenomics Database, through Pathway Commons
Pathway Commons computed the links between genes from records about chemicals. Many just mean that two genes share a chemical or a treatment in the cited papers.

SMN1 changes the state of PTK2 [PMID 15862279].
SMN1 has its state changed by CAPN1; CAPN7; CTSB; CTSL; OGA.
SMN1 is affected by 2,4-dinitrophenol [PMID 17064354]; aloxistatin [PMID 30910806]; benzo[a]pyrene diol epoxide I [PMID 26238291]; cadmium dichloride [PMID 18261755]; caffeine [PMID 35688186]; cycloheximide [PMID 17064354]; enzyme inhibitor [PMID 23301498]; ivermectin [PMID 32959892]; niclosamide [PMID 36318118]; paraquat [PMID 17064354]; rotenone [PMID 17064354]; sodium arsenite [PMID 12760830].